ACTR8 (ARP8 actin-related protein 8 homolog (yeast))
Signalling relations curated in SPIKE. Organism: Homo sapiens.

- Member of: INO80 (complex)
- Interacts with: MCRS1 (Y2H) [PMID 17145710]; INO80 (Y2H) [PMID 17145710]; INO80B (Y2H) [PMID 17145710]; RUVBL2 (Y2H) [PMID 17145710]; ACTL6A (Y2H) [PMID 17145710]; INO80E (Y2H) [PMID 17145710]; RUVBL1 (Y2H) [PMID 17145710]